aminoimidazole riboside kinase
Rhea reaction RHEA:44748

Enzyme classification: EC 2.7.1.223, aminoimidazole riboside kinase
Equation: 5-amino-1-(beta-D-ribosyl)imidazole + ATP = 5-amino-1-(5-phospho-beta-D-ribosyl)imidazole + ADP + H(+)
Left side:
- 5-amino-1-(beta-D-ribosyl)imidazole [5-aminoimidazol-3-ium ribonucleoside]: CHEBI:142407; formula C8H14N3O4, charge 1; SMILES Nc1c[nH+]cn1[C@@H]1O[C@H](CO)[C@@H](O)[C@H]1O
- ATP [ATP(4−)]: CHEBI:30616; formula C10H12N5O13P3, charge -4; SMILES Nc1ncnc2c1ncn2[C@@H]1O[C@H](COP(=O)([O-])OP(=O)([O-])OP(=O)([O-])[O-])[C@@H](O)[C@H]1O
Right side:
- 5-amino-1-(5-phospho-beta-D-ribosyl)imidazole [5-amino-1-(5-phosphonato-β-D-ribosyl)imidazol-3-ium]: CHEBI:137981; formula C8H13N3O7P, charge -1; SMILES Nc1c[nH+]cn1[C@@H]1O[C@H](COP(=O)([O-])[O-])[C@@H](O)[C@H]1O
- ADP [ADP(3−)]: CHEBI:456216; formula C10H12N5O10P2, charge -3; SMILES Nc1ncnc2c1ncn2[C@@H]1O[C@H](COP(=O)([O-])OP(=O)([O-])[O-])[C@@H](O)[C@H]1O
- H(+) [hydron]: CHEBI:15378; formula H, charge 1; SMILES [H+]
Reaction SMILES (left to right): NC1=C[NH+]=CN1[C@@H]1O[C@H](CO)[C@@H](O)[C@H]1O.NC1=NC=NC2=C1N=CN2[C@@H]1O[C@H](COP(=O)([O-])OP(=O)([O-])OP(=O)([O-])[O-])[C@@H](O)[C@H]1O>>NC1=C[NH+]=CN1[C@@H]1O[C@H](COP(=O)([O-])[O-])[C@@H](O)[C@H]1O.NC1=NC=NC2=C1N=CN2[C@@H]1O[C@H](COP(=O)([O-])OP(=O)([O-])[O-])[C@@H](O)[C@H]1O.[H+]
Status: approved, chemically balanced.
Cross-references: MetaCyc RXN-19750

Enzymes curated in Swiss-Prot (1 proteins, 1 organisms):
- Salmonella typhimurium (strain LT2 / SGSC1412 / ATCC 700720): STM4066, Aminoimidazole riboside kinase (Q8ZKR2; physiological direction left-to-right; experimental; PMID:12486071)

Literature: PMID:12486071, PMID:15458630
